Organism: Homo sapiens
Source: HPA subcellular, main location

Members (3):
MATN3, SHLD1, YIPF5

Category: Endoplasmic reticulum;Golgi apparatus;Vesicles